Organism: Mus musculus

Ligands in cell-cell communication lists:
Sell (L-selectin): listed by Baccin 2020, CellChatDB v2; most lists have ligand and receptor the other way round; SELL signalling; cell-cell contact; membrane ligand; curators' verdict: correct; PMID 22814396, 26329844

Receptor: Podxl
Protein name: Podocalyxin